Regulated entity: COPE
Type: protein
Organism: Homo sapiens
Identifier: O14579
Protein name: Coatomer subunit epsilon

Curated causal relations that act on it:
- RCHY1 (RING finger and CHY zinc finger domain-containing protein 1) destabilizes COPE by polyubiquitination.
  Evidence (PMID 17721809; Homo sapiens, HEK-293 cell): PIRH2 promotes the ubiquitylation of epsilon-COP in vitro and in vivo and consequently promotes the degradation of epsilon-COP.